Reaction: H2O + O2 + L-Norleucine <-> NH3 + H2O2 + 2-Oxohexanoate (SABIO-RK)

Agkistrodon rhodostoma: L-amino-acid oxidase (EC 1.4.3.2).
  L-Norleucine + H2O + O2 => NH3 + H2O2 + 2-Oxohexanoate; rate law Michaelis-Menten; pH 8.5, 25 °C; kcat 1.21 s^-1, concentration(unknown compound) 0.002 to 0.007 mg/ml, kcat/Km(L-Norleucine) 9308 M^-1 s^-1, Km(L-Norleucine) 0.00013 M
Naja kaouthia: L-amino-acid oxidase (EC 1.4.3.2), P0C2D4. Source: Purification and properties of the L-amino acid oxidase from monocellate cobra (Naja naja kaouthia) venom (PMID 1612186).
  O2 + H2O + L-Norleucine => NH3 + 2-Oxohexanoate + H2O2; tissue venom; rate law Michaelis-Menten; pH 8.5, 25 °C; kcat/Km(L-Norleucine) 2.566e+04 M^-1 s^-1, Km(L-Norleucine) 0.00082 M, kcat 21.04 s^-1, concentration(unknown compound) 0.0024 mg/ml
Ophiophagus hannah: L-amino-acid oxidase (EC 1.4.3.2).
  O2 + H2O + L-Norleucine => H2O2 + 2-Oxohexanoate + NH3; rate law Michaelis-Menten; pH 8.5, 25 °C; concentration(unknown compound) 0.005 mg/ml, kcat/Km(L-Norleucine) 1.38e+05 M^-1 s^-1, Km(L-Norleucine) 0.00035 M, kcat 47.6 s^-1